MNXR203281: reaction in the MetaNetX namespace

Reaction: S-adenosyl-L-homocysteine + 4-hydroxy-3,5-dimethoxyphenethylamine + H(+) = 3,4-dihydroxy-5-methoxyphenethylamine + S-adenosyl-L-methionine
Mass and charge balanced.
Compounds:
- S-adenosyl-L-homocysteine (MNXM1102167; chebi:57856), C14H20N6O5S, charge 0, SMILES NC1=NC=NC2=C1N=CN2[C@@H]1O[C@H](CSCC[C@H]([NH3+])C(=O)[O-])[C@@H](O)[C@H]1O
- 4-hydroxy-3,5-dimethoxyphenethylamine (MNXM1411830; chebi:231768), C10H16NO3, charge 1, SMILES COC1=CC(CC[NH3+])=CC(OC)=C1O
- H(+) (MNXM1; mnx:PROTON), H, charge 1, SMILES [H+]
- 3,4-dihydroxy-5-methoxyphenethylamine (MNXM1174790; chebi:231763), C9H14NO3, charge 1, SMILES COC1=CC(CC[NH3+])=CC(O)=C1O
- S-adenosyl-L-methionine (MNXM1363767; chebi:59789), C15H23N6O5S, charge 1, SMILES C[S+](CC[C@H]([NH3+])C(=O)[O-])C[C@H]1O[C@@H](N2C=NC3=C2N=CN=C3N)[C@H](O)[C@@H]1O

The same reaction in each source database:
- Rhea 81043: 3,4-dihydroxy-5-methoxyphenethylamine + S-adenosyl-L-methionine = 4-hydroxy-3,5-dimethoxyphenethylamine + S-adenosyl-L-homocysteine + H(+)
